Organism: Homo sapiens

Regulation collected from pathway and interaction resources:
Binding partners, no direction known: PAN2 [BioGRID, HINT, HPRD, IntAct; PMID 24880343, 14583602, 19615732, 33961781]

Intercellular roles and location: intracellular

Target: PAN3
Identifier: Q58A45
Protein name: PAN2-PAN3 deadenylation complex subunit PAN3